Pathway: CDP-diacylglycerol biosynthesis
Organism: Pisum sativum (Garden pea) (Lathyrus oleraceus)

Class: Phospholipid metabolism

Sub-pathway: CDP-diacylglycerol from sn-glycerol 3-phosphate
Step 1 of 3: Glycerol-3-phosphate acyltransferase, chloroplastic, gene GPAT, UniProt P30706, EC 2.3.1.15
  sn-glycerol 3-phosphate + an acyl-CoA = a 1-acyl-sn-glycero-3-phosphate + CoA [RHEA:15325]
  Location: Plastid, chloroplast stroma
